Organism: Homo sapiens

## Subunits
RAC-beta serine/threonine-protein kinase (AKT2, UniProt P31751), EC 2.7.11.1. General protein kinase capable of phosphorylating several known proteins
T-cell leukemia/lymphoma protein 1A (TCL1A, UniProt P56279). Enhances the phosphorylation and activation of AKT1, AKT2 and AKT3. Promotes nuclear translocation of AKT1. Enhances cell proliferation, stabilizes mitochondrial membrane potential and promotes cell survival.

Enzyme or complex: TCL1(trimer)-AKT2 complex